ATF7IP2
Organism: Homo sapiens
Identifier: Q5U623
Protein name: Activating transcription factor 7-interacting protein 2

Regulation collected from pathway and interaction resources:
1. FOXP3 (Forkhead box protein P3) regulates transcription of ATF7IP2 [HTRIdb; PMID 20554955]
2. Binding partners, no direction known: MBD1 [HPRD, SPIKE; PMID 15691849]; SETDB1 [HINT, HPRD; PMID 15691849, 33961781]

Intercellular roles and location: intracellular